A compound

[Properties]
  Formula: C11H14O2
  Exact mass: 178.0994
  Mol weight: 178.23

[Reactions]
  S-Adenosyl-L-methionine + Isoeugenol <=> S-Adenosyl-L-homocysteine + this compound (R07240, EC 2.1.1.146, 2.1.1.279)

[Pathways]
  Phenylpropanoid biosynthesis (map00940)

The compound described above: Methylisoeugenol
KEGG compound C10478
Also called: trans-Methylisoeugenol; Isomethyleugenol

[Cross-references]
  CAS: 6379-72-2
  PubChem: 12661
  ChEBI: 6877
  KNApSAcK: C00002760 C00035131
  NIKKAJI: J15.690F
